SHROOM3 is downstream of the planar cell polarity pathway and loss-of-function results in congenital heart defects
SHROOM3 is downstream of the planar cell polarity pathway and loss-of-function results in congenital heart defects. Matthew D. Durbin, et al. Dev Biol. ;464(2):124-136. PMC8257046, F8

Proposed location of SHROOM3 within the Wnt Signaling/ Planar Cell Polarity (PCP) pathwayA schematic of the noncanonical Wnt signaling/PCP pathway is shown with a proposed location of SHROOM3, based on these data and previous studies, in which SHROOM3 binds DVL2 and ROCK1 and functions with PCP’s terminal actomyosin effectors.

Text mining of the figure suggests these Homo sapiens genes: RHOA, ROCK1, DVL2, SHROOM3, RAC1
Text mining of the figure suggests these Mus musculus genes: Rhoa, Rock1, Dvl2, Shroom3, Rac1
